Pathway: tRNA modification
Organism: Tolumonas auensis (strain DSM 9187 / NBRC 110442 / TA 4)

Class: tRNA modification

Member: tRNA-cytidine(32) 2-sulfurtransferase, gene ttcA (Tola_2204), UniProt C4L8F7, EC 2.8.1.-
  cytidine(32) in tRNA + S-sulfanyl-L-cysteinyl-[cysteine desulfurase] + AH2 + ATP => 2-thiocytidine(32) in tRNA + L-cysteinyl-[cysteine desulfurase] + A + AMP + diphosphate + H(+) [RHEA:57048]
  Cofactors: Mg(2+), [4Fe-4S] cluster
  Location: Cytoplasm
  Evidence for the pathway: by sequence model
